Pathway figure: Molecular Mechanistic Pathways Targeted by Natural Antioxidants in the Prevention and Treatment of Chronic Kidney Disease
Paper: Molecular Mechanistic Pathways Targeted by Natural Antioxidants in the Prevention and Treatment of Chronic Kidney Disease. Mohamed Mohany, et al. Antioxidants (Basel). 2022 Jan;11(1):15. PMC8772744, F4
Possible Homo sapiens genes, matched automatically to the figure's text: GSK3B, KEAP1, CAT

Caption: Medicinal plants and bioactive compounds that activate the Kelch-like ECH-associated protein 1/nuclear factor erythroid 2-related factor 2/antioxidant response element (Keap1/Nrf2/ARE pathway). Activation of the insulin receptor recruits PI3K that converts phosphatidylinositol 4,5-bisphosphate (PIP2) to phosphatidylinositol 3,4,5-triphosphate (PIP3). PIP3 activates Akt, which in turn inhibits glycogen synthase kinase 3β (GSK-3β), relieving its inhibitory action on cytosolic Nrf2. Activation of AMPK releases cytosolic Nrf2 from Keap1 in a direct and an indirect manner. The nuclear translocation of cytosolic Nrf2 leads to activation of the antioxidant response element and transcription of antioxidant enzymes such as heme oxygenase-1 (HO-1), super oxide dismutase (SOD), catalase (CAT), and glutathione peroxidase (GPx). Berberine directly activates PIP3, leading to AKT-mediated activation of cytosolic Nrf2 through inhibition of GSK-3β. In addition, berberine and betulinic acid activate AMPK, leading to the release of cytosolic Nrf2. Apigenin nanoparticles inhibit NF-κB, thus allowing for the release of Nrf2. Ursolic acid, naringenin, apigenin, genistein, and rutin increase the nuclear level of Nrf2 and its transcriptional activity, leading to an increase in the expression of antioxidant enzymes.
